MNXR173456: UDP-galactose:D-glucose 4-beta-D-galactotransferase

Reaction: UDP + alpha-lactose + H(+) = UDP-alpha-D-galactose + alpha-D-glucose
Mass and charge balanced.
EC numbers: 2.4.1.22 (lactose synthase)

The same reaction in each source database:
- ModelSEED rxn15571 (UDP-galactose:D-glucose 4-beta-D-galactotransferase; R06067): UDP-galactose + alpha-D-Glucose = UDP + LACT
